Pathway figure: Pathway of metabolic interconversion of omega-6 and omega-3 polyunsaturated fatty acids
Paper: The Role of n-3 Long Chain Polyunsaturated Fatty Acids in Cardiovascular Disease Prevention, and Interactions with Statins. Julia K. Bird, et al. Nutrients. 2018 Jun;10(6):775. PMC6024670, F1

Caption: Pathway of metabolic interconversion of omega-6 and omega-3 polyunsaturated fatty acids. Abbreviation used: Δ, delta.
